MNXR142856: Spermine monoaldehyde exchange

Reaction: spermine monoaldehyde (MNXM162716) [side 1] = spermine monoaldehyde (MNXM162716) [side 2]
Mass and charge balanced. Transport between compartments.
Compounds:
- spermine monoaldehyde (MNXM162716; chebi:180903), C10H26N3O, charge 3, SMILES [NH3+]CCC[NH2+]CCCC[NH2+]CCC=O

The same reaction in each source database:
- BiGG EX_CE1935_e (Spermine monoaldehyde exchange): Spermine monoaldehyde [model boundary] = Spermine monoaldehyde [extracellular]
